MNXR207318: reaction in the MetaNetX namespace

Reaction: (S)-carnitine [side 1] + (5Z,8Z,11Z,14Z)-eicosatetraenoate [side 2] = (S)-carnitine [side 2] + (5Z,8Z,11Z,14Z)-eicosatetraenoate [side 1]
Mass and charge balanced. Transport between compartments.

The same reaction in each source database:
- VMH r2507: arachidonate [cytosol] + L-Carnitine [endoplasmic reticulum] => L-Carnitine [cytosol] + arachidonate [endoplasmic reticulum]
